MNXR158453: Delta4-3-Oxosteroid 5Beta-Reductase

Reaction: 7alpha,12alpha,26-trihydroxy-5beta-cholestan-3-one + NADP(+) = H(+) + NADPH + 7Alpha,12Alpha,26-Trihydroxycholest-4-En-3-One
Mass and charge balanced.

The same reaction in each source database:
- BiGG HMR_1768 (Delta4-3-Oxosteroid 5Beta-Reductase): Nicotinamide adenine dinucleotide phosphate + 5Beta-Cholestan-7Alpha,12Alpha,27-Triol-3-One = H+ + Nicotinamide adenine dinucleotide phosphate - reduced + 7Alpha,12Alpha,26-Trihydroxycholest-4-En-3-One
- VMH HMR_1768: h + Nicotinamide adenine dinucleotide phosphate - reduced + 7Alpha,12Alpha,26-Trihydroxycholest-4-En-3-One => Nicotinamide adenine dinucleotide phosphate + 5Beta-Cholestan-7Alpha,12Alpha,27-Triol-3-One
